Abce1: innate immunity interactions
Curated in InnateDB. Organism: Mus musculus.

- Eed physically associates with Abce1 (physical association). coimmunoprecipitation, stem cell, embryo, PMID 24457600